Relations of Homo sapiens ZNF621 in Comparative Toxicogenomics Database, through Pathway Commons
Pathway Commons computed the links between genes from records about chemicals. Many just mean that two genes share a chemical or a treatment in the cited papers.

ZNF621 has its expression controlled by INS [PMID 28628672]; NOG [PMID 27188386].
ZNF621 is affected by 3-isobutyl-1-methyl-7H-xanthine [PMID 28628672]; 4-(N-nitrosomethylamino)-1-(3-pyridyl)butan-1-one [PMID 19038236]; CGP 52608 [PMID 28238834]; N(alpha)-methyl-L-tryptophan [PMID 31054353]; bisphenol F [PMID 28628672]; cisplatin [PMID 27594783]; cyclosporin A [PMID 25562108]; dexamethasone [PMID 28628672]; dorsomorphin [PMID 27188386]; doxorubicin [PMID 29803840]; formaldehyde [PMID 23649840]; hydralazine [PMID 17183730]; indometacin [PMID 28628672]; lead(0) [PMID 28903495]; methyl methanesulfonate [PMID 23649840]; ozone [PMID 35430440]; temozolomide [PMID 31758290]; testosterone [PMID 33359661]; tunicamycin [PMID 22378314, 29453283]; valproic acid [PMID 17183730, 23179753, 25979313, 26272509, 27188386].
ZNF621 is in a complex with RORA.